SUF16 (SGD:S000006575)
GO-CAM causal activity model. Organism: Saccharomyces cerevisiae S288C.

Annotated activities:
- SUF16 acts in regulation of translation in response to stress [PMID 27609601]
- SUF16 acts in translational elongation [PMID 9023104]
- SUF16 has ribosome binding [PMID 27609601]
- SUF16 has translation repressor activity [PMID 27609601]
- SUF16 has triplet codon-amino acid adaptor activity [PMID 9023104]
Other statements:
- SUF16 (located in cytosol) [PMID 9023104]